References for The Prominin (Prominin) Family (TC 9.B.411)

Jászai, J., K. Thamm, J. Karbanová, P. Janich, C.A. Fargeas, W.B. Huttner, and D. Corbeil. (2020). Prominins control ciliary length throughout the animal kingdom: New lessons from human prominin-1 and zebrafish prominin-3. J. Biol. Chem. 295: 6007-6022.
Zacchigna, S., H. Oh, M. Wilsch-Bräuninger, E. Missol-Kolka, J. Jászai, S. Jansen, N. Tanimoto, F. Tonagel, M. Seeliger, W.B. Huttner, D. Corbeil, M. Dewerchin, S. Vinckier, L. Moons, and P. Carmeliet. (2009). Loss of the cholesterol-binding protein prominin-1/CD133 causes disk dysmorphogenesis and photoreceptor degeneration. J. Neurosci. 29: 2297-2308.
Zhang, P., W. Lin, T. Wu, S. Rao, D. Huang, J. Wu, T. Tao, and J. Hou. (2025). Nuclear export of transmembrane protein PROM2 is specially regulated by CRM1 and affects the sensitivity of ferroptosis in gastric cancer. Gastric Cancer 28: 837-851.